CB1 Receptor (PW124076)

Organism: Homo sapiens
Category: Signaling

Summary
CB1 receptors can be found throughout the central and peripheral nervous system and have a range of effects on neurotransmitter release. They are part of the G-protein coupled receptor (GCPR) superfamily of heptihelical receptors and are one of the most abundant GPCR in the brain. This pathway illustrates a generic agonist binding to and activating a CB1 receptor. The resulting signaling pathway highlights cAMP signaling, which acts primarily through the inhibition of adenylyl cyclase to reduce protein kinase activity. This reduction influences current flow at voltage-dependent potassium channels, promoting the influx of ions into the presynaptic neuron. It also induces tyrosine phosphorylation of both FAK and FRNK (a distinct isoform of FAK). Activation of the receptor also inhibits calcium channels, reducing the flow of ions into the neuron. The combination of increased calcium and potassium within the synaptic cleft inhibits the proper polarization of the postsynaptic neuron, interrupting synaptic signalling. This leads to an analgesic effect, effectively preventing the propagation of pain signals. The activation of the CB1 receptor also activates MAPK, a serine kinase that is an essential part of the MAP signal transduction pathway. The MAPK signalling cascade is responsible for mediating a number of different cellular functions including adhesion and cell growth, which it achieves through regulating transcription and transcription. The effects of CB1 activation are broad, and the illustrated pathway serves as a general picture of its immediate cellular effects.

Proteins
Cannabinoid receptor 1 (CNR1, P21554); Guanine nucleotide-binding protein G(s) subunit alpha isoforms short (GNAS, P63092); Adenylate cyclase type 4 (ADCY4, Q8NFM4); cAMP-dependent protein kinase type II-beta regulatory subunit (PRKAR2B, P31323); Focal adhesion kinase 1 (PTK2, Q05397); Voltage-dependent P/Q-type calcium channel subunit alpha-1A (CACNA1A, O00555); Voltage-dependent L-type calcium channel subunit beta-1 (CACNB1, Q02641); Voltage-dependent calcium channel subunit alpha-2/delta-2 (CACNA2D2, Q9NY47); Mitogen-activated protein kinase 3 (MAPK3, P27361); Potassium voltage-gated channel subfamily D member 2 (KCND2, Q9NZV8); Kv channel-interacting protein 2 (KCNIP2, Q9NS61); Mitogen-activated protein kinase 1 (MAPK1, P28482)

Compounds and other labels in the diagram
(S)-3-Butyl-1(3H)-isobenzofuranone; Activation; Inhibition; Ligand

References
PMID 20166926